Equation: UDP-N,N'-diacetylbacillosamine + H2O = 2,4-diacetamido-2,4,6-trideoxy-alpha-D-mannopyranose + UDP + H(+)
Left side:
- UDP-N,N'-diacetylbacillosamine [UDP-N,N'-diacetylbacillosamine(2−)]: CHEBI:67134; formula C19H28N4O16P2, charge -2; SMILES CC(=O)N[C@H]1[C@@H](OP(=O)([O-])OP(=O)([O-])OC[C@H]2O[C@@H](n3ccc(=O)[nH]c3=O)[C@H](O)[C@@H]2O)O[C@H](C)[C@@H](NC(C)=O)[C@@H]1O
- H2O [water]: CHEBI:15377; formula H2O, charge 0; SMILES O
Right side:
- 2,4-diacetamido-2,4,6-trideoxy-alpha-D-mannopyranose [2,4-diacetamido-2,4,6-trideoxy-α-D-mannopyranose]: CHEBI:68645; formula C10H18N2O5, charge 0; SMILES CC(=O)N[C@H]1[C@H](O)[C@H](NC(C)=O)[C@@H](O)O[C@@H]1C
- UDP [UDP(3−)]: CHEBI:58223; formula C9H11N2O12P2, charge -3; SMILES O=c1ccn([C@@H]2O[C@H](COP(=O)([O-])OP(=O)([O-])[O-])[C@@H](O)[C@H]2O)c(=O)[nH]1
- H(+) [hydron]: CHEBI:15378; formula H, charge 1; SMILES [H+]
Reaction SMILES (left to right): CC(=O)N[C@H]1[C@@H](OP(=O)([O-])OP(=O)([O-])OC[C@H]2O[C@@H](N3C=CC(=O)NC3=O)[C@H](O)[C@@H]2O)O[C@H](C)[C@@H](NC(C)=O)[C@@H]1O.[H]O[H]>>CC(=O)N[C@H]1[C@H](O)[C@H](NC(C)=O)[C@@H](O)O[C@@H]1C.O=C1C=CN([C@@H]2O[C@H](COP(=O)([O-])OP(=O)([O-])[O-])[C@@H](O)[C@H]2O)C(=O)N1.[H+]
Status: approved, chemically balanced.

Enzymes curated in Swiss-Prot (2 proteins, 2 organisms):
- Campylobacter jejuni subsp. jejuni serotype O:2 (strain ATCC 700819 / NCTC 11168): legG (Q0P8T0; experimental; PMID:19282391)
- Legionella pneumophila subsp. pneumophila (strain Philadelphia 1 / ATCC 33152 / DSM 7513): lpg0753 (Q5ZXH8; experimental; PMID:18275154)

Literature: PMID:18275154

Enzyme classification: EC 3.2.1.184, UDP-N,N'-diacetylbacillosamine 2-epimerase (hydrolyzing)
Gene Ontology function: GO:0102388 UDP-N,N'-diacetylbacillosamine 2-epimerase activity
Cross-references: MetaCyc RXN-13574; KEGG R10187
Rhea entry RHEA:34491.
